SDPR, serum deprivation response (Homo sapiens)
===============================================

Lipid-related gene in the LIPID MAPS Proteome Database (LMP000612). Gene ID 8436. UniProt O95810.

Synonyms: CAVIN2; PS-p68; SDR; cavin-2
Map Location: 2q32-q33
Summary: This gene encodes a calcium-independent phospholipid-binding protein whose expression increases in serum-starved cells. This protein is a substrate for protein kinase C (PKC) phosphorylation and recruits polymerase I and transcript release factor (PTRF) to caveolae. Removal of this protein causes caveolae loss and its over-expression results in caveolae deformation and membrane tubulation.[provided by RefSeq, Sep 2009]
Function: May play a role in targeting PRKCA to caveolae.
Induction: Up-regulated in asyncronously growing fibroblasts following serum deprivation but not following contact inhibition. Down-regulated during synchronous cell cycle re-entry.
Ptm: Phosphorylated on Ser residues. {ECO
Similarity: Belongs to the PTRF/SDPR family.
Subcellular Location: Cytoplasm, cytosol. Membrane, caveola. Note=Colocalizes with CAV1 to caveolae.
Subunit: Binds to PRKCA in the presence of phosphatidylserine (By similarity). Interacts with MURC; this augments the transactivation of NPPA by MURC. {ECO
Tissue Specificity: Highly expressed in heart and lung, and expressed at lower levels in brain, kidney, liver, pancreas, placenta, and skeletal muscle.
GO function: phosphatidylserine binding (IDA); phospholipid binding (TAS)
GO component: cytoplasm (IDA); cytosol (IDA); membrane (IEA)
Domains: Cavin family